troxerutin
Homo sapiens, Comparative Toxicogenomics Database, MeSH C005865

Troxerutin results in decreased expression of protein:
- BCL2, CCND1, IKBKB, KEAP1, PCNA (PMID 30389603)

Troxerutin results in increased expression of protein:
- BAX, CASP3, CASP9, HMOX1 (PMID 30389603)

Troxerutin affects the localization of protein:
- NFE2L2, RELA (PMID 30389603)

Troxerutin results in decreased activity of protein:
- CAT (PMID 30389603)

Interactions in context:
- troxerutin results in decreased degradation of and results in decreased phosphorylation of NFKBIA protein (PMID 30389603)

Effects on cell and tissue processes:
- TP53 protein affects the reaction [troxerutin results in increased apoptotic process], in Liver, Cell Line, Tumor (PMID 30389603)
- troxerutin results in increased apoptotic process, in Liver, Cell Line, Tumor (PMID 30389603)
- TP53 protein affects the reaction [troxerutin results in decreased cell growth], in Liver, Cell Line, Tumor (PMID 30389603)
- troxerutin results in decreased cell growth, in Liver, Cell Line, Tumor (PMID 30389603)
- troxerutin results in increased cellular response to DNA damage stimulus, in Liver, Cell Line, Tumor (PMID 30389603)
- troxerutin results in decreased glutathione biosynthetic process, in Liver, Cell Line, Tumor (PMID 30389603)
- troxerutin results in decreased glutathione peroxidase activity, in Liver, Cell Line, Tumor (PMID 30389603)
- troxerutin results in increased lipid catabolic process, in Liver, Cell Line, Tumor (PMID 30389603)
- troxerutin results in increased negative regulation of mitotic cell cycle, in Liver, Cell Line, Tumor (PMID 30389603)
- troxerutin results in increased reactive oxygen species biosynthetic process, in Liver, Cell Line, Tumor (PMID 30389603)
- troxerutin results in increased regulation of mitochondrial membrane potential, in Liver, Cell Line, Tumor (PMID 30389603)
- troxerutin results in decreased superoxide dismutase activity, in Liver, Cell Line, Tumor (PMID 30389603)
- troxerutin results in decreased wound healing, spreading of cells, in Liver, Cell Line, Tumor (PMID 30389603)
